C-terminal-Amino-Acids (cpd36615) in ModelSEED biochemistry

formula C2H3NO2R2, charge 0; SMILES *[NH2+][C@@H](*)C(=O)[O-]

Synonyms: a [protein] C-terminal amino acid

MetaCyc C-terminal-Amino-Acids

Formed in:
- H2O + Prot-Glycinamides <=> 2-aminoacetamide + C-terminal-Amino-Acids (rxn44225, EC 3.4.19.2)
- a [protein]-ester intermediate <=> H+ + C-terminal-Amino-Acids + a (2-aminoprop-2-enoyl)-[protein] (rxn57161)